Restrictive cardiomyopathy
Organism: Homo sapiens
Source: DisGeNet, disease

Members (5):
1. FLNC, KIF20A, MYPN, TNNI3, TNNT2